MNXR144001: reaction in the MetaNetX namespace

Reaction: di-trans,octa-cis-undecaprenyl diphosphate + di-trans,octa-cis-undecaprenyl phosphate + a peptidoglycan-teichuronic acid complex (B. subtilis 168) = di-trans,octa-cis-undecaprenyl diphospho-[N-acetyl-alpha-D-glucosaminyl-(1->4)]-N-acetyl-alpha-D-muramoyl-L-alanyl-D-glutamyl-meso-2,6-diaminopimeloyl-D-alanyl-D-alanine + a polyisoprenyl-wall teichuronic acid (B. subtilis 168) + H2O
Not balanced or not checked.
EC numbers: 2.7.8.M1

The same reaction in each source database:
- MetaCyc RXN-18064: a polyisoprenyl-wall teichuronic acid (B. subtilis 168) + Und-PP-[beta-D-GlcNAc-(1->4)]-MurNAc-L-Ala-gamma-D-Glu-meso-DAP-D-Ala-D-Ala + H2O => a peptidoglycan-teichuronic acid complex (B. subtilis 168) + di-trans,octa-cis-undecaprenyl phosphate + di-trans,octa-cis-undecaprenyl diphosphate + 2 H+
- ModelSEED rxn42283: H2O + GlcNAc-(1->4)-MurNAc-pentapeptide-diphosphoundecaprenol + CPD-19352 = H+ + Bactoprenyl diphosphate + di-trans,poly-cis-Undecaprenyl phosphate + Bacillus-Teichuronic-Peptidoglycan
